Organism: Homo sapiens
Source: UniProt tissue, tissue

Members (2):
1. TCF7L1, TMIGD2

Category: Stomach epithelium